# T-box(Pro) regulon

Organism: Clostridium novyi NT
Source: RegPrecise 3
Regulator type: RNA regulatory element
Size: 1 genes in 1 operons
Method: comparative genomics reconstruction; positions are relative to the first gene's start codon

Regulated operons:
- proS2. Element: TTATGACTAAGATAA... at -300 (score 113.1). Genes: proS2 (NT01CX_0337): Prolyl-tRNA synthetase (EC 6.1.1.15) ## Archaeal type.

Biological process: Amino acid metabolism
Effector: Pro-tRNA
Regulator family: RF00230
Regulog: T-box(Pro) - Clostridiaceae
